Vigabatrin (part 1 of 2)
Drosophila melanogaster, Comparative Toxicogenomics Database, MeSH D020888

Interactions in context:
- [Pentylenetetrazole co-treated with Vigabatrin] affects the expression of AAY mRNA (PMID 21503142)
- [Pentylenetetrazole co-treated with Vigabatrin] affects the expression of ABD-B mRNA (PMID 21503142)
- [Pentylenetetrazole co-treated with Vigabatrin] affects the expression of ACCOAS mRNA (PMID 21503142)
- [Pentylenetetrazole co-treated with Vigabatrin] affects the expression of ACER mRNA (PMID 21503142)
- [Pentylenetetrazole co-treated with Vigabatrin] affects the expression of ACSL mRNA (PMID 21503142)
- [Pentylenetetrazole co-treated with Vigabatrin] affects the expression of ACT5C mRNA (PMID 21503142)
- [Pentylenetetrazole co-treated with Vigabatrin] affects the expression of ADH mRNA (PMID 21503142)
- [Pentylenetetrazole co-treated with Vigabatrin] affects the expression of AK2 mRNA (PMID 21503142)
- [Pentylenetetrazole co-treated with Vigabatrin] affects the expression of ALDH mRNA (PMID 21503142)
- [Pentylenetetrazole co-treated with Vigabatrin] affects the expression of ALG-2 mRNA (PMID 21503142)
- [Pentylenetetrazole co-treated with Vigabatrin] affects the expression of ALPHA-EST7 mRNA (PMID 21503142)
- [Pentylenetetrazole co-treated with Vigabatrin] affects the expression of ALPHA-EST8 mRNA (PMID 21503142)
- [Pentylenetetrazole co-treated with Vigabatrin] affects the expression of ALPHASNAP mRNA (PMID 21503142)
- [Pentylenetetrazole co-treated with Vigabatrin] affects the expression of ALPHA-SPEC mRNA (PMID 21503142)
- [Pentylenetetrazole co-treated with Vigabatrin] affects the expression of ALY mRNA (PMID 21503142)
- [Pentylenetetrazole co-treated with Vigabatrin] affects the expression of ANK mRNA (PMID 21503142)
- [Pentylenetetrazole co-treated with Vigabatrin] affects the expression of APLIP1 mRNA (PMID 21503142)
- [Pentylenetetrazole co-treated with Vigabatrin] affects the expression of APOLPP mRNA (PMID 21503142)
- [Pentylenetetrazole co-treated with Vigabatrin] affects the expression of ARF1 mRNA (PMID 21503142)
- [Pentylenetetrazole co-treated with Vigabatrin] affects the expression of ARL1 mRNA (PMID 21503142)
- [Pentylenetetrazole co-treated with Vigabatrin] affects the expression of ARMI mRNA (PMID 21503142)
- [Pentylenetetrazole co-treated with Vigabatrin] affects the expression of AS mRNA (PMID 21503142)
- [Pentylenetetrazole co-treated with Vigabatrin] affects the expression of ASAP1 mRNA (PMID 21503142)
- [Pentylenetetrazole co-treated with Vigabatrin] affects the expression of ASPRS mRNA (PMID 21503142)
- [Pentylenetetrazole co-treated with Vigabatrin] affects the expression of ATG8A mRNA (PMID 21503142)
- [Pentylenetetrazole co-treated with Vigabatrin] affects the expression of ATPSYNO mRNA (PMID 21503142)
- [Pentylenetetrazole co-treated with Vigabatrin] affects the expression of AWD mRNA (PMID 21503142)
- [Pentylenetetrazole co-treated with Vigabatrin] affects the expression of BACE mRNA (PMID 21503142)
- [Pentylenetetrazole co-treated with Vigabatrin] affects the expression of BARAA2 mRNA (PMID 21503142)
- [Pentylenetetrazole co-treated with Vigabatrin] affects the expression of BCD mRNA (PMID 21503142)
- [Pentylenetetrazole co-treated with Vigabatrin] affects the expression of BIC mRNA (PMID 21503142)
- [Pentylenetetrazole co-treated with Vigabatrin] affects the expression of BOSS mRNA (PMID 21503142)
- [Pentylenetetrazole co-treated with Vigabatrin] affects the expression of BRN mRNA (PMID 21503142)
- [Pentylenetetrazole co-treated with Vigabatrin] affects the expression of BSG mRNA (PMID 21503142)
- [Pentylenetetrazole co-treated with Vigabatrin] affects the expression of CAD99C mRNA (PMID 21503142)
- [Pentylenetetrazole co-treated with Vigabatrin] affects the expression of CAH1 mRNA (PMID 21503142)
- [Pentylenetetrazole co-treated with Vigabatrin] affects the expression of CALR mRNA (PMID 21503142)
- [Pentylenetetrazole co-treated with Vigabatrin] affects the expression of CANB2 mRNA (PMID 21503142)
- [Pentylenetetrazole co-treated with Vigabatrin] affects the expression of CAPT mRNA (PMID 21503142)
- [Pentylenetetrazole co-treated with Vigabatrin] affects the expression of CAT mRNA (PMID 21503142)
- [Pentylenetetrazole co-treated with Vigabatrin] affects the expression of CATHD mRNA (PMID 21503142)
- [Pentylenetetrazole co-treated with Vigabatrin] affects the expression of CATSUP mRNA (PMID 21503142)
- [Pentylenetetrazole co-treated with Vigabatrin] affects the expression of CHAT mRNA (PMID 21503142)
- [Pentylenetetrazole co-treated with Vigabatrin] affects the expression of CHD64 mRNA (PMID 21503142)
- [Pentylenetetrazole co-treated with Vigabatrin] affects the expression of CHI mRNA (PMID 21503142)
- [Pentylenetetrazole co-treated with Vigabatrin] affects the expression of CHICO mRNA (PMID 21503142)
- [Pentylenetetrazole co-treated with Vigabatrin] affects the expression of CHMP1 mRNA (PMID 21503142)
- [Pentylenetetrazole co-treated with Vigabatrin] affects the expression of CHT5 mRNA (PMID 21503142)
- [Pentylenetetrazole co-treated with Vigabatrin] affects the expression of CNI mRNA (PMID 21503142)
- [Pentylenetetrazole co-treated with Vigabatrin] affects the expression of COMM mRNA (PMID 21503142)
- [Pentylenetetrazole co-treated with Vigabatrin] affects the expression of CPR65AU mRNA (PMID 21503142)
- [Pentylenetetrazole co-treated with Vigabatrin] affects the expression of CPR67B mRNA (PMID 21503142)
- [Pentylenetetrazole co-treated with Vigabatrin] affects the expression of CRQ mRNA (PMID 21503142)
- [Pentylenetetrazole co-treated with Vigabatrin] affects the expression of CRYS mRNA (PMID 21503142)
- [Pentylenetetrazole co-treated with Vigabatrin] affects the expression of CSP mRNA (PMID 21503142)
- [Pentylenetetrazole co-treated with Vigabatrin] affects the expression of CV mRNA (PMID 21503142)
- [Pentylenetetrazole co-treated with Vigabatrin] affects the expression of CYP1 mRNA (PMID 21503142)
- [Pentylenetetrazole co-treated with Vigabatrin] affects the expression of CYP28A5 mRNA (PMID 21503142)
- [Pentylenetetrazole co-treated with Vigabatrin] affects the expression of CYP28D1 mRNA (PMID 21503142)
- [Pentylenetetrazole co-treated with Vigabatrin] affects the expression of CYP303A1 mRNA (PMID 21503142)
- [Pentylenetetrazole co-treated with Vigabatrin] affects the expression of CYP309A2 mRNA (PMID 21503142)
- [Pentylenetetrazole co-treated with Vigabatrin] affects the expression of CYP313A1 mRNA (PMID 21503142)
- [Pentylenetetrazole co-treated with Vigabatrin] affects the expression of CYP4AC1 mRNA (PMID 21503142)
- [Pentylenetetrazole co-treated with Vigabatrin] affects the expression of CYP4D21 mRNA (PMID 21503142)
- [Pentylenetetrazole co-treated with Vigabatrin] affects the expression of CYP4E2 mRNA (PMID 21503142)
- [Pentylenetetrazole co-treated with Vigabatrin] affects the expression of CYP4P1 mRNA (PMID 21503142)
- [Pentylenetetrazole co-treated with Vigabatrin] affects the expression of CYP6A23 mRNA (PMID 21503142)
- [Pentylenetetrazole co-treated with Vigabatrin] affects the expression of CYP6D5 mRNA (PMID 21503142)
- [Pentylenetetrazole co-treated with Vigabatrin] affects the expression of CYP6G1 mRNA (PMID 21503142)
- [Pentylenetetrazole co-treated with Vigabatrin] affects the expression of CYP9B1 mRNA (PMID 21503142)
- [Pentylenetetrazole co-treated with Vigabatrin] affects the expression of CYP9B2 mRNA (PMID 21503142)
- [Pentylenetetrazole co-treated with Vigabatrin] affects the expression of CYP9F2 mRNA (PMID 21503142)
- [Pentylenetetrazole co-treated with Vigabatrin] affects the expression of CYP9F3 mRNA (PMID 21503142)
- [Pentylenetetrazole co-treated with Vigabatrin] affects the expression of CYS mRNA (PMID 21503142)
- [Pentylenetetrazole co-treated with Vigabatrin] affects the expression of CYSRS mRNA (PMID 21503142)
- [Pentylenetetrazole co-treated with Vigabatrin] affects the expression of CYT-B5 mRNA (PMID 21503142)
- [Pentylenetetrazole co-treated with Vigabatrin] affects the expression of CYT-B5-R mRNA (PMID 21503142)
- [Pentylenetetrazole co-treated with Vigabatrin] affects the expression of DAT mRNA (PMID 21503142)
- [Pentylenetetrazole co-treated with Vigabatrin] affects the expression of DCTN1-P150 mRNA (PMID 21503142)
- [Pentylenetetrazole co-treated with Vigabatrin] affects the expression of DDC mRNA (PMID 21503142)
- [Pentylenetetrazole co-treated with Vigabatrin] affects the expression of DESAT1 mRNA (PMID 21503142)
- [Pentylenetetrazole co-treated with Vigabatrin] affects the expression of DGKEPSILON mRNA (PMID 21503142)
- [Pentylenetetrazole co-treated with Vigabatrin] affects the expression of DHFR mRNA (PMID 21503142)
- [Pentylenetetrazole co-treated with Vigabatrin] affects the expression of DHPR mRNA (PMID 21503142)
- [Pentylenetetrazole co-treated with Vigabatrin] affects the expression of DLT mRNA (PMID 21503142)
- [Pentylenetetrazole co-treated with Vigabatrin] affects the expression of DNASEII mRNA (PMID 21503142)
- [Pentylenetetrazole co-treated with Vigabatrin] affects the expression of DNC mRNA (PMID 21503142)
- [Pentylenetetrazole co-treated with Vigabatrin] affects the expression of DNT mRNA (PMID 21503142)
- [Pentylenetetrazole co-treated with Vigabatrin] affects the expression of DOA mRNA (PMID 21503142)
- [Pentylenetetrazole co-treated with Vigabatrin] affects the expression of DOD mRNA (PMID 21503142)
- [Pentylenetetrazole co-treated with Vigabatrin] affects the expression of DOK mRNA (PMID 21503142)
- [Pentylenetetrazole co-treated with Vigabatrin] affects the expression of DP mRNA (PMID 21503142)
- [Pentylenetetrazole co-treated with Vigabatrin] affects the expression of DP1 mRNA (PMID 21503142)
- [Pentylenetetrazole co-treated with Vigabatrin] affects the expression of DPCOAC mRNA (PMID 21503142)
- [Pentylenetetrazole co-treated with Vigabatrin] affects the expression of DRM mRNA (PMID 21503142)
- [Pentylenetetrazole co-treated with Vigabatrin] affects the expression of DRS mRNA (PMID 21503142)
- [Pentylenetetrazole co-treated with Vigabatrin] affects the expression of DRSL5 mRNA (PMID 21503142)
- [Pentylenetetrazole co-treated with Vigabatrin] affects the expression of E23 mRNA (PMID 21503142)
- [Pentylenetetrazole co-treated with Vigabatrin] affects the expression of EAAT1 mRNA (PMID 21503142)
- [Pentylenetetrazole co-treated with Vigabatrin] affects the expression of EB1 mRNA (PMID 21503142)
- [Pentylenetetrazole co-treated with Vigabatrin] affects the expression of EBPII mRNA (PMID 21503142)
- [Pentylenetetrazole co-treated with Vigabatrin] affects the expression of EBPIII mRNA (PMID 21503142)
- [Pentylenetetrazole co-treated with Vigabatrin] affects the expression of EEF1ALPHA1 mRNA (PMID 21503142)
- [Pentylenetetrazole co-treated with Vigabatrin] affects the expression of EEF1BETA mRNA (PMID 21503142)
- [Pentylenetetrazole co-treated with Vigabatrin] affects the expression of EEF5 mRNA (PMID 21503142)
- [Pentylenetetrazole co-treated with Vigabatrin] affects the expression of EIF3B mRNA (PMID 21503142)
- [Pentylenetetrazole co-treated with Vigabatrin] affects the expression of EIF3J mRNA (PMID 21503142)
- [Pentylenetetrazole co-treated with Vigabatrin] affects the expression of EIF4B mRNA (PMID 21503142)
- [Pentylenetetrazole co-treated with Vigabatrin] affects the expression of EIF4E3 mRNA (PMID 21503142)
- [Pentylenetetrazole co-treated with Vigabatrin] affects the expression of EIF5B mRNA (PMID 21503142)
- [Pentylenetetrazole co-treated with Vigabatrin] affects the expression of EIG71EE mRNA (PMID 21503142)
- [Pentylenetetrazole co-treated with Vigabatrin] affects the expression of ELOB mRNA (PMID 21503142)
- [Pentylenetetrazole co-treated with Vigabatrin] affects the expression of ELOC mRNA (PMID 21503142)
- [Pentylenetetrazole co-treated with Vigabatrin] affects the expression of EMP mRNA (PMID 21503142)
- [Pentylenetetrazole co-treated with Vigabatrin] affects the expression of ENDOGI mRNA (PMID 21503142)
- [Pentylenetetrazole co-treated with Vigabatrin] affects the expression of ENO mRNA (PMID 21503142)
- [Pentylenetetrazole co-treated with Vigabatrin] affects the expression of ERF1 mRNA (PMID 21503142)
- [Pentylenetetrazole co-treated with Vigabatrin] affects the expression of ERP60 mRNA (PMID 21503142)
- [Pentylenetetrazole co-treated with Vigabatrin] affects the expression of EST-6 mRNA (PMID 21503142)
- [Pentylenetetrazole co-treated with Vigabatrin] affects the expression of ETS21C mRNA (PMID 21503142)
- [Pentylenetetrazole co-treated with Vigabatrin] affects the expression of EXO84 mRNA (PMID 21503142)
- [Pentylenetetrazole co-treated with Vigabatrin] affects the expression of FAK mRNA (PMID 21503142)
- [Pentylenetetrazole co-treated with Vigabatrin] affects the expression of FAL mRNA (PMID 21503142)
- [Pentylenetetrazole co-treated with Vigabatrin] affects the expression of FAS1 mRNA (PMID 21503142)
- [Pentylenetetrazole co-treated with Vigabatrin] affects the expression of FAS2 mRNA (PMID 21503142)
- [Pentylenetetrazole co-treated with Vigabatrin] affects the expression of FBP mRNA (PMID 21503142)
- [Pentylenetetrazole co-treated with Vigabatrin] affects the expression of FEO mRNA (PMID 21503142)
- [Pentylenetetrazole co-treated with Vigabatrin] affects the expression of FER1HCH mRNA (PMID 21503142)
- [Pentylenetetrazole co-treated with Vigabatrin] affects the expression of FIM mRNA (PMID 21503142)
- [Pentylenetetrazole co-treated with Vigabatrin] affects the expression of FKBP12 mRNA (PMID 21503142)
- [Pentylenetetrazole co-treated with Vigabatrin] affects the expression of FKBP59 mRNA (PMID 21503142)
- [Pentylenetetrazole co-treated with Vigabatrin] affects the expression of GAD1 mRNA (PMID 21503142)
- [Pentylenetetrazole co-treated with Vigabatrin] affects the expression of GAL mRNA (PMID 21503142)
- [Pentylenetetrazole co-treated with Vigabatrin] affects the expression of GALE mRNA (PMID 21503142)
- [Pentylenetetrazole co-treated with Vigabatrin] affects the expression of GAPDH1 mRNA (PMID 21503142)
- [Pentylenetetrazole co-treated with Vigabatrin] affects the expression of GAPDH2 mRNA (PMID 21503142)
- [Pentylenetetrazole co-treated with Vigabatrin] affects the expression of GCLM mRNA (PMID 21503142)
- [Pentylenetetrazole co-treated with Vigabatrin] affects the expression of GEL mRNA (PMID 21503142)
- [Pentylenetetrazole co-treated with Vigabatrin] affects the expression of GFAT2 mRNA (PMID 21503142)
- [Pentylenetetrazole co-treated with Vigabatrin] affects the expression of GFM2 mRNA (PMID 21503142)
- [Pentylenetetrazole co-treated with Vigabatrin] affects the expression of GLOB1 mRNA (PMID 21503142)
- [Pentylenetetrazole co-treated with Vigabatrin] affects the expression of GLT mRNA (PMID 21503142)
- [Pentylenetetrazole co-treated with Vigabatrin] affects the expression of GLYP mRNA (PMID 21503142)
- [Pentylenetetrazole co-treated with Vigabatrin] affects the expression of GNBP1 mRNA (PMID 21503142)
- [Pentylenetetrazole co-treated with Vigabatrin] affects the expression of GNBP3 mRNA (PMID 21503142)
- [Pentylenetetrazole co-treated with Vigabatrin] affects the expression of GNU mRNA (PMID 21503142)
- [Pentylenetetrazole co-treated with Vigabatrin] affects the expression of GOT1 mRNA (PMID 21503142)
- [Pentylenetetrazole co-treated with Vigabatrin] affects the expression of GP150 mRNA (PMID 21503142)
- [Pentylenetetrazole co-treated with Vigabatrin] affects the expression of GPDH1 mRNA (PMID 21503142)
- [Pentylenetetrazole co-treated with Vigabatrin] affects the expression of GRAU mRNA (PMID 21503142)
- [Pentylenetetrazole co-treated with Vigabatrin] affects the expression of GS1 mRNA (PMID 21503142)
- [Pentylenetetrazole co-treated with Vigabatrin] affects the expression of GSTD1 mRNA (PMID 21503142)
- [Pentylenetetrazole co-treated with Vigabatrin] affects the expression of GSTD9 mRNA (PMID 21503142)
- [Pentylenetetrazole co-treated with Vigabatrin] affects the expression of GSTE6 mRNA (PMID 21503142)
- [Pentylenetetrazole co-treated with Vigabatrin] affects the expression of GSTE9 mRNA (PMID 21503142)
- [Pentylenetetrazole co-treated with Vigabatrin] affects the expression of GTPX mRNA (PMID 21503142)
- [Pentylenetetrazole co-treated with Vigabatrin] affects the expression of GXIVSPLA2 mRNA (PMID 21503142)
- [Pentylenetetrazole co-treated with Vigabatrin] affects the expression of HANG mRNA (PMID 21503142)
- [Pentylenetetrazole co-treated with Vigabatrin] affects the expression of HBS1 mRNA (PMID 21503142)
- [Pentylenetetrazole co-treated with Vigabatrin] affects the expression of HCF mRNA (PMID 21503142)
- [Pentylenetetrazole co-treated with Vigabatrin] affects the expression of HF mRNA (PMID 21503142)
- [Pentylenetetrazole co-treated with Vigabatrin] affects the expression of HIW mRNA (PMID 21503142)
- [Pentylenetetrazole co-treated with Vigabatrin] affects the expression of HN mRNA (PMID 21503142)
- [Pentylenetetrazole co-treated with Vigabatrin] affects the expression of HR78 mRNA (PMID 21503142)
- [Pentylenetetrazole co-treated with Vigabatrin] affects the expression of HR83 mRNA (PMID 21503142)
- [Pentylenetetrazole co-treated with Vigabatrin] affects the expression of HRB27C mRNA (PMID 21503142)
- [Pentylenetetrazole co-treated with Vigabatrin] affects the expression of HS2ST mRNA (PMID 21503142)
- [Pentylenetetrazole co-treated with Vigabatrin] affects the expression of HSC70-4 mRNA (PMID 21503142)
- [Pentylenetetrazole co-treated with Vigabatrin] affects the expression of HSC70-5 mRNA (PMID 21503142)
- [Pentylenetetrazole co-treated with Vigabatrin] affects the expression of HSP60A mRNA (PMID 21503142)
- [Pentylenetetrazole co-treated with Vigabatrin] affects the expression of HSP67BC mRNA (PMID 21503142)
- [Pentylenetetrazole co-treated with Vigabatrin] affects the expression of HSP83 mRNA (PMID 21503142)
- [Pentylenetetrazole co-treated with Vigabatrin] affects the expression of HYDR1 mRNA (PMID 21503142)
- [Pentylenetetrazole co-treated with Vigabatrin] affects the expression of IDGF1 mRNA (PMID 21503142)
- [Pentylenetetrazole co-treated with Vigabatrin] affects the expression of IDGF2 mRNA (PMID 21503142)
- [Pentylenetetrazole co-treated with Vigabatrin] affects the expression of IDH mRNA (PMID 21503142)
- [Pentylenetetrazole co-treated with Vigabatrin] affects the expression of IFC mRNA (PMID 21503142)
- [Pentylenetetrazole co-treated with Vigabatrin] affects the expression of IM4 mRNA (PMID 21503142)
- [Pentylenetetrazole co-treated with Vigabatrin] affects the expression of INAC mRNA (PMID 21503142)
- [Pentylenetetrazole co-treated with Vigabatrin] affects the expression of IP259 mRNA (PMID 21503142)
- [Pentylenetetrazole co-treated with Vigabatrin] affects the expression of IPLA2-VIA mRNA (PMID 21503142)
- [Pentylenetetrazole co-treated with Vigabatrin] affects the expression of IRIS mRNA (PMID 21503142)
- [Pentylenetetrazole co-treated with Vigabatrin] affects the expression of IRP-1B mRNA (PMID 21503142)
- [Pentylenetetrazole co-treated with Vigabatrin] affects the expression of JANB mRNA (PMID 21503142)
- [Pentylenetetrazole co-treated with Vigabatrin] affects the expression of JDP mRNA (PMID 21503142)
- [Pentylenetetrazole co-treated with Vigabatrin] affects the expression of JHEH1 mRNA (PMID 21503142)
- [Pentylenetetrazole co-treated with Vigabatrin] affects the expression of JHEH2 mRNA (PMID 21503142)
- [Pentylenetetrazole co-treated with Vigabatrin] affects the expression of JHI-21 mRNA (PMID 21503142)
- [Pentylenetetrazole co-treated with Vigabatrin] affects the expression of JIM mRNA (PMID 21503142)
- [Pentylenetetrazole co-treated with Vigabatrin] affects the expression of JON66CII mRNA (PMID 21503142)
- [Pentylenetetrazole co-treated with Vigabatrin] affects the expression of JTBR mRNA (PMID 21503142)
- [Pentylenetetrazole co-treated with Vigabatrin] affects the expression of KARYBETA3 mRNA (PMID 21503142)
- [Pentylenetetrazole co-treated with Vigabatrin] affects the expression of KEK4 mRNA (PMID 21503142)
- [Pentylenetetrazole co-treated with Vigabatrin] affects the expression of KLHL10 mRNA (PMID 21503142)
- [Pentylenetetrazole co-treated with Vigabatrin] affects the expression of KLP59C mRNA (PMID 21503142)
- [Pentylenetetrazole co-treated with Vigabatrin] affects the expression of KNI mRNA (PMID 21503142)
- [Pentylenetetrazole co-treated with Vigabatrin] affects the expression of KRA mRNA (PMID 21503142)
- [Pentylenetetrazole co-treated with Vigabatrin] affects the expression of LAMP1 mRNA (PMID 21503142)
- [Pentylenetetrazole co-treated with Vigabatrin] affects the expression of LANB1 mRNA (PMID 21503142)
- [Pentylenetetrazole co-treated with Vigabatrin] affects the expression of LCP1 mRNA (PMID 21503142)
- [Pentylenetetrazole co-treated with Vigabatrin] affects the expression of LCS mRNA (PMID 21503142)
- [Pentylenetetrazole co-treated with Vigabatrin] affects the expression of LDH mRNA (PMID 21503142)
- [Pentylenetetrazole co-treated with Vigabatrin] affects the expression of LECTIN-24DB mRNA (PMID 21503142)
- [Pentylenetetrazole co-treated with Vigabatrin] affects the expression of LK6 mRNA (PMID 21503142)
- [Pentylenetetrazole co-treated with Vigabatrin] affects the expression of LKRSDH mRNA (PMID 21503142)
- [Pentylenetetrazole co-treated with Vigabatrin] affects the expression of LMPT mRNA (PMID 21503142)
- [Pentylenetetrazole co-treated with Vigabatrin] affects the expression of LQF mRNA (PMID 21503142)
- [Pentylenetetrazole co-treated with Vigabatrin] affects the expression of LRP1 mRNA (PMID 21503142)
- [Pentylenetetrazole co-treated with Vigabatrin] affects the expression of LSP2 mRNA (PMID 21503142)
- [Pentylenetetrazole co-treated with Vigabatrin] affects the expression of MAB-21 mRNA (PMID 21503142)
- [Pentylenetetrazole co-treated with Vigabatrin] affects the expression of MARF mRNA (PMID 21503142)
- [Pentylenetetrazole co-treated with Vigabatrin] affects the expression of MATS mRNA (PMID 21503142)
- [Pentylenetetrazole co-treated with Vigabatrin] affects the expression of MBF1 mRNA (PMID 21503142)
- [Pentylenetetrazole co-treated with Vigabatrin] affects the expression of MDY mRNA (PMID 21503142)
- [Pentylenetetrazole co-treated with Vigabatrin] affects the expression of ME31B mRNA (PMID 21503142)
- [Pentylenetetrazole co-treated with Vigabatrin] affects the expression of MED30 mRNA (PMID 21503142)
- [Pentylenetetrazole co-treated with Vigabatrin] affects the expression of MEN mRNA (PMID 21503142)
- [Pentylenetetrazole co-treated with Vigabatrin] affects the expression of MGSTL mRNA (PMID 21503142)
- [Pentylenetetrazole co-treated with Vigabatrin] affects the expression of MKG-P mRNA (PMID 21503142)
- [Pentylenetetrazole co-treated with Vigabatrin] affects the expression of MMD mRNA (PMID 21503142)
- [Pentylenetetrazole co-treated with Vigabatrin] affects the expression of MMY mRNA (PMID 21503142)
- [Pentylenetetrazole co-treated with Vigabatrin] affects the expression of MOCS2 mRNA (PMID 21503142)
- [Pentylenetetrazole co-treated with Vigabatrin] affects the expression of MOD mRNA (PMID 21503142)
- [Pentylenetetrazole co-treated with Vigabatrin] affects the expression of MOD(MDG4) mRNA (PMID 21503142)
- [Pentylenetetrazole co-treated with Vigabatrin] affects the expression of MP1 mRNA (PMID 21503142)
